Drug: Ibuprofen arginine salt
KEGG drug D08058
Also called: Zafen (TN)

Properties
  Formula: C13H18O2. C6H14N4O2
  Exact mass: 380.2424
  Mol weight: 380.48

Efficacy
  Analgesic, Anti-inflammatory, Antipyretic, COX inhibitor

Targets
  PTGS1 (COX1)
  PTGS2 (COX2)

Pathways of the targets
  Arachidonic acid metabolism (hsa00590)

Metabolism
  Enzyme: CYP2C9

Class
  Anti-inflammatory
  DG01504  Nonsteroidal anti-inflammatory drug (NSAID)
  DG01908  Anti-inflammatory drug, propionic acid derivative
  Metabolizing enzyme substrate
  DG01642  CYP2C9 substrate

Classification
  Anatomical Therapeutic Chemical (ATC) classification > C CARDIOVASCULAR SYSTEM > C01 CARDIAC THERAPY > C01E OTHER CARDIAC PREPARATIONS > C01EB Other cardiac preparations > C01EB16 Ibuprofen
  Anatomical Therapeutic Chemical (ATC) classification > G GENITO URINARY SYSTEM AND SEX HORMONES > G02 OTHER GYNECOLOGICALS > G02C OTHER GYNECOLOGICALS > G02CC Antiinflammatory products for vaginal administration > G02CC01 Ibuprofen
  Anatomical Therapeutic Chemical (ATC) classification > M MUSCULO-SKELETAL SYSTEM > M01 ANTIINFLAMMATORY AND ANTIRHEUMATIC PRODUCTS > M01A ANTIINFLAMMATORY AND ANTIRHEUMATIC PRODUCTS, NON-STEROIDS > M01AE Propionic acid derivatives > M01AE01 Ibuprofen
  Anatomical Therapeutic Chemical (ATC) classification > M MUSCULO-SKELETAL SYSTEM > M02 TOPICAL PRODUCTS FOR JOINT AND MUSCULAR PAIN > M02A TOPICAL PRODUCTS FOR JOINT AND MUSCULAR PAIN > M02AA Antiinflammatory preparations, non-steroids for topical use > M02AA13 Ibuprofen
  Anatomical Therapeutic Chemical (ATC) classification > R RESPIRATORY SYSTEM > R02 THROAT PREPARATIONS > R02A THROAT PREPARATIONS > R02AX Other throat preparations > R02AX02 Ibuprofen
  Drug groups > Anti-inflammatory > DG01504  Nonsteroidal anti-inflammatory drug (NSAID) > DG01908  Anti-inflammatory drug, propionic acid derivative > DG00245  Ibuprofen
  Drug groups > Metabolizing enzyme substrate > DG01642  CYP2C9 substrate > DG00245  Ibuprofen
  Target-based classification of drugs > Enzymes > Oxidoreductases (EC1) > Prostaglandin synthase > PTGS1 (COX1)
  Target-based classification of drugs > Enzymes > Oxidoreductases (EC1) > Prostaglandin synthase > PTGS2 (COX2)
  Drug metabolizing enzymes and transporters [br08309.html] > Drug metabolizing enzymes

Comment
  Propionic acid derivative
  ATC code: C01EB16 G02CC01 M01AE01 M02AA13 R02AX02
  Chemical structure group: DG00245
  Product (DG00245): D00126<JP/US> D01122<JP> D06606<JP/US>

Cross-references
  PubChem: 96024750
  LigandBox: D08058
